UDP-6-deoxy-N- acetylglucosamine (cpd32375) in ModelSEED biochemistry

formula C17H25N3O16P2, charge -2, mass 589.342; SMILES CC(=O)N[C@H]1[C@@H](OP(=O)([O-])OP(=O)([O-])OC[C@H]2O[C@@H](n3ccc(=O)[nH]c3=O)[C@H](O)[C@@H]2O)O[C@H](C)[C@@H](O)[C@@H]1O; InChIKey INJACODUUNZJCO-WNSRFTAOSA-L

Synonyms: UDP-6-deoxy-N- acetyl-alpha-D-glucosamine; UDP-6-deoxy-N- acetyl-alpha-D-glucosamine(2-); UDP-D-QuiNAc; UDP-N-acetyl-alpha-D-quinovosamine; UDP-QuiNAc

MetaCyc CPD-15647; ChEBI 176522

Consumed in:
- NAD-P-OR-NOP + UDP-6-deoxy-N- acetylglucosamine <=> H+ + UDP-2-acetamido-2,6-dideoxy-alpha-D-xylo-4-hexulose + NADH-P-OR-NOP (rxn44601)
- NADP + UDP-6-deoxy-N- acetylglucosamine <=> NADPH + H+ + UDP-2-acetamido-2,6-dideoxy-alpha-D-xylo-4-hexulose (rxn56549)
- NAD + UDP-6-deoxy-N- acetylglucosamine <=> NADH + H+ + UDP-2-acetamido-2,6-dideoxy-alpha-D-xylo-4-hexulose (rxn56550)
- di-trans,poly-cis-Undecaprenyl phosphate + UDP-6-deoxy-N- acetylglucosamine <=> UMP + N-acetyl-alpha-D-quinovosaminyl-diphospho-ditrans,octacis-undecaprenol (rxn59771)